Reaction: L-Glutamate + N2-Acetyl-L-aminoadipate semialdehyde <-> 2-Oxoglutarate + N2-Acetyl-L-lysine (SABIO-RK)